Curated chemical-gene interactions, Comparative Toxicogenomics Database
Organism: Canis lupus familiaris

Effects on cell and tissue processes:
- the compound results in decreased regulation of blood pressure, in Cardiovascular System (PMID 10580372)

Compound: TA 606 (MeSH C112300)
